Kinetic measurements of one enzymatic reaction
Fusarium oxysporum: nitroalkane oxidase (EC 1.7.3.1), Q8X1D8. Source: Reductive half-reaction of nitroalkane oxidase: effect of mutation of the active site aspartate to glutamate (PMID 12741843).
  - forward direction; rate law Substrate inhibition; pH 8, 30 °C; Km(1-Nitrobutane) 3e-05 ± 1e-05 M, kcat 6.1 ± 0.4 s^-1, Ki(1-Nitrobutane) 0.012 ± 0.002 M, concentration(1-Nitrobutane) 0 to 0.012 M, kcat/Km(1-Nitrobutane) 2.2e+05 ± 7e+04 M^-1 s^-1
  - forward direction

Reaction: H2O + O2 + 1-Nitrobutane <-> H2O2 + Butanal + Nitrite (SABIO-RK)